abcb10 (ZFIN:ZDB-GENE-040525-2)
GO-CAM causal activity model. Organism: Danio rerio.

Annotated activities:
- abcb10 acts causally upstream of or within erythrocyte differentiation [mutant phenotype: PMID 28808058]